Category: Neuropilin;Other_receptors
Organism: Homo sapiens
Source: Surfaceome, subclasses

Members (2):
1. NRP1, NRP2